MNXR200295: reaction in the MetaNetX namespace

Reaction: 3,4-dihydroxybenzaldehyde + a reduced two electron carrier + tyramine = norbelladine + Acceptor + H2O
Not balanced or not checked.
Compounds:
- 3,4-dihydroxybenzaldehyde (MNXM2779; chebi:50205), C7H6O3, charge 0, SMILES O=CC1=CC=C(O)C(O)=C1
- a reduced two electron carrier (MNXM36; metacycM:Donor-H2), H4*, charge 0, SMILES [H][*]([H])([H])[H]
- tyramine (MNXM603; chebi:327995), C8H12NO, charge 1, SMILES [NH3+]CCC1=CC=C(O)C=C1
- norbelladine (MNXM7595; chebi:134001), C15H18NO3, charge 1, SMILES OC1=CC=C(CC[NH2+]CC2=CC(O)=C(O)C=C2)C=C1
- Acceptor (MNXM8975; keggC:C00028)
- H2O (WATER; mnx:WATER), H2O, charge 0, SMILES [H]O[H]
EC numbers: 3.5.99

The same reaction in each source database:
- MetaCyc RXN-23793: 3,4-dihydroxybenzaldehyde + tyramine + a reduced two electron carrier => norbelladine + H2O + an oxidized electron carrier + H+
